# SPP2

Organism: Saccharomyces cerevisiae S288C
Source: Gene Ontology annotations (SGD)

Activated targets (1):
- PRP2 (S000005294), DEAH-box RNA-dependent ATPase PRP2: target of ATPase activator activity, direct assay, PMID 25561498

Regulator gene: S000005674, spliceosome ATPase-activating subunit SPP2
